Possible Homo sapiens genes, matched automatically to the figure's text: MYC, E2F5, E2F3, E2F4, PCSK1, BRD4, HSP90AB1, HSP90B1, E2F6, E2F2, E2F8, TRAP1, E2F7, E2F1

Caption: A schematic diagram depicting Brd4 mediated signaling pathway in Pkd1 mutant renal epithelial cells. Knockout or mutation of Pkd1 results in the upregulation of Hsp90, Hsp90 mediated upregulation of Brd4 and Brd4 mediated upregulation of c-Myc. Upregulated c-Myc represses the expression of p21 in Pkd1 mutant renal epithelial cells, which increases the phosphorylation of Rb and leads to release E2F1 from Rb-E2F1 complex to increase S-phase entry. Inhibition of Brd4 with JQ1 decreases cystic renal epithelial cell proliferation to delay cyst growth in Pkd1 knockout mouse kidneys.
Paper: Therapeutic targeting of BET bromodomain protein, Brd4, delays cyst growth in ADPKD. Xia Zhou, et al. Hum Mol Genet. 2015 Jul 15;24(14):3982-3993. PMC4476445, Figure 8
Pathway figure: Schematic diagram depicting Brd4 mediated signaling pathway in Pkd1 mutant renal epithelial cells
